RHEA:61132: (2R,3R)-dihydrokaempferol + 2-oxoglutarate + O2 = kaempferol + succinate + CO2 + H2O + H(+)

Left side:
- (2R,3R)-dihydrokaempferol [(+)-dihydrokaempferol]: CHEBI:15401; formula C15H12O6, charge 0; SMILES O=C1c2c(O)cc(O)cc2O[C@H](c2ccc(O)cc2)[C@H]1O
- 2-oxoglutarate [2-oxoglutarate(2−)]: CHEBI:16810; formula C5H4O5, charge -2; SMILES O=C([O-])CCC(=O)C(=O)[O-]
- O2 [dioxygen]: CHEBI:15379; formula O2, charge 0; SMILES O=O
Right side:
- kaempferol [kaempferol oxoanion]: CHEBI:58573; formula C15H9O6, charge -1; SMILES O=c1c([O-])c(-c2ccc(O)cc2)oc2cc(O)cc(O)c12
- succinate [succinate(2−)]: CHEBI:30031; formula C4H4O4, charge -2; SMILES O=C([O-])CCC(=O)[O-]
- CO2 [carbon dioxide]: CHEBI:16526; formula CO2, charge 0; SMILES O=C=O
- H2O [water]: CHEBI:15377; formula H2O, charge 0; SMILES O
- H(+) [hydron]: CHEBI:15378; formula H, charge 1; SMILES [H+]
Reaction SMILES (left to right): O=C1C2=C(O)C=C(O)C=C2O[C@H](C2=CC=C(O)C=C2)[C@H]1O.O=C([O-])CCC(=O)C(=O)[O-].O=O>>O=C1C([O-])=C(C2=CC=C(O)C=C2)OC2=C1C(O)=CC(O)=C2.O=C([O-])CCC(=O)[O-].O=C=O.[H]O[H].[H+]
Status: approved, chemically balanced.
Gene Ontology function: GO:0045431 flavonol synthase activity
Cross-references: MetaCyc RXN1F-93; KEGG R03126
Specific form of: a (2R,3R)-dihydroflavonol + 2-oxoglutarate + O2 = a flavonol + succinate + CO2 + H2O (RHEA:21088)

Enzymes curated in Swiss-Prot (1 proteins, 1 organisms):
- Crocosmia x crocosmiiflora (Montbretia) (Crocosmia aurea x Crocosmia pottsii): FLS1, Flavonol synthase 1 (A0A4D6Q440; physiological direction left-to-right; experimental; PMID:31004005)

Literature: PMID:31004005
